Reaction: H2O + Angiotensin I <-> L-Leucine + Angiotensin-(1-9) (SABIO-RK)
MetaNetX Reaction: MNXR131935

Homo sapiens: angiotensin-converting enzyme 2 (EC 3.4.17.23), ACE2 (Q9BYF1). Source: Hydrolysis of biological peptides by human angiotensin-converting enzyme-related carboxypeptidase (PMID 11815627).
  - H2O + Angiotensin I => L-Leucine + Angiotensin-(1-9); rate law Michaelis-Menten; recombinant; pH 6.5, 22 °C; Km(Angiotensin I) 6.9e-06 ± 5e-07 M, concentration(unknown compound) 2.5e-11 to 7e-10 M, concentration(Angiotensin I) 8e-07 to 0.002 M, kcat 0.034 ± 0.001 s^-1, kcat/Km(Angiotensin I) 4900 M^-1 s^-1